Candidate Homo sapiens genes, from OCR of the figure and alias matching: IGF1, GRB2, PXN, NEDD4, GRB10, JAK1, PDK1, BAD, STAT3

Caption: Platyfish significantly down modulate the IGF signaling pathway leading to a suppression of cell proliferation, cell growth and cell survival in skin following FL exposure. Molecules shaded in green represent down modulated transcripts and molecules shaded in red represent up-modulated transcripts (Fold Change see ). Functions shaded in blue are predicted to be suppressed and in orange are induced (IPA z-score -4.1).
Paper: The Transcriptional Response of Skin to Fluorescent Light Exposure in Viviparous (Xiphophorus) and Oviparous (Danio, Oryzias) Fishes. Mikki Boswell, et al. Comp Biochem Physiol C Toxicol Pharmacol. ;208:77-86. PMC5889750, F5
Pathway figure: Platyfish significantly down modulate the IGF signaling pathway leading to a suppression of cell proliferation, cell growth and cell survival in skin following FL exposure
